Pathway figure: Horizontal pleiotropy of common genetic factors
Paper: Two macrophages, osteoclasts and microglia: from development to pleiotropy. Ji-Won Lee, et al. Bone Res. 2021;9:11. PMC7875961, F3
Text mining of the figure suggests these Homo sapiens genes: TREM2, CSF1, CCR5, PTK2B
Text mining of the figure suggests these Mus musculus genes: Trem2, Csf1, Ccr5, Ptk2b

Caption: Horizontal pleiotropy of common genetic factors. Pyk2 signal could be a converging pathway of the genetic correlation between osteoporosis and Alzheimer’s disease (AD). Genetic variants in PTK2B are significantly associated with AD, body mass index, and bone mineral density suggesting that the two traits—osteoporosis and AD—could be linked by horizontal pleiotropy
